RSTB-MONOMER (cpd29563) in ModelSEED biochemistry

Formed in:
- PHOSPHO-RSTB + RSTA-MONOMER <=> PHOSPHO-RSTA + RSTB-MONOMER (rxn28148)
Consumed in:
- ATP + RSTB-MONOMER <=> ADP + PHOSPHO-RSTB (rxn28149)